EC 1.3.1.110: lactate dehydrogenase (NAD+, ferredoxin) (BRENDA)
Reaction: Lactate + 2 NAD+ + 2 reduced ferredoxin [iron-sulfur] cluster = pyruvate + 2 NADH + 2 oxidized ferredoxin [iron-sulfur] cluster
Class: Oxidoreductases > Acting on the CH-CH group of donors > With NAD+ or NADP+ as acceptor
Synonyms: LDH/Etf complex

Protein:
- lctB (H6LBB0), lctC (H6LBB1), lctD (H6LBS1) (H6LBB0: electron transfer flavoprotein beta subunit, H6LBB1: electron transfer flavoprotein alpha subunit, H6LBS1: D-lactate dehydrogenase subunit GlcD); Acetobacterium woodii, Acetobacterium woodii DSM 1030 [Weghoff 2015]

Natural substrates and products:
- lactate + 2 NAD+ + 2 reduced ferredoxin iron-sulfur cluster <=> pyruvate + 2 NADH + 2 oxidized ferredoxin iron-sulfur cluster (lactate is a common substrate for major groups of strictly anaerobic bacteria. The LDH/Etf complex of Acetobacterium woodii uses flavin-based electron confurcation to drive endergonic lactate oxidation with NAD+ as oxidant at the expense of simultaneous exergonic electron flow from reduced ferredoxin to NAD+); Acetobacterium woodii, Acetobacterium woodii DSM 1030 [Weghoff 2015]

Substrates and products:
- lactate + 2 NAD+ + 2 reduced ferredoxin iron-sulfur cluster <=> pyruvate + 2 NADH + 2 oxidized ferredoxin iron-sulfur cluster (pyruvate reduction to lactate with NADH as electron donor is highly exergonic); Acetobacterium woodii, Acetobacterium woodii DSM 1030 [Weghoff 2015]
- pyruvate + 2 NADH + 2 oxidized ferredoxin iron-sulfur cluster <=> lactate + 2 NAD+ + 2 reduced ferredoxin iron-sulfur cluster (no NADH oxidation with pyruvate as electron acceptor. Only when oxidized ferredoxin is added to the system, the reaction is initiated and NADH oxidation is detected by a decrease of absorbance. NADH-dependent ferredoxin reduction is strictly dependent on the presence of lactate); Acetobacterium woodii, Acetobacterium woodii DSM 1030 [Weghoff 2015]

Cofactors:
- [4Fe-4S]-center (the LDH/Etf complex has one predicted 4Fe-4S cluster); Acetobacterium woodii [Weghoff 2015]
- FAD (the LDH/Etf complex has three predicted FADs. FAD is required for stability and activity. FAD (0.005 mM) is present during all purification steps, as the enzyme precipitates in the absence of FAD. FMN can not substitute FAD); Acetobacterium woodii [Weghoff 2015]

Metals and ions:
- CaCl2 (divalent cations stimulate activity, highest stimulation observed with CaCl2 is twofold. Activity increased linearly with increasing CaCl2 concentration and reaches saturation at 40 mM); Acetobacterium woodii [Weghoff 2015]

Function:
- metabolism (lactate is a common substrate for major groups of strictly anaerobic bacteria. The LDH/Etf complex of Acetobacterium woodii uses flavin-based electron confurcation to drive endergonic lactate oxidation with NAD+ as oxidant at the expense of simultaneous exergonic electron flow from reduced ferredoxin to NAD+); Acetobacterium woodii [Weghoff 2015]

Subunits:
- heterotrimer (1 * 51000 (D-lactate dehydrogenase glycolate oxidase subunit GlcD) + 1 * 46000 (electron transfer flavoprotein alpha subunit) + 1 * 29000 (electron transfer flavoprotein beta), SDS-PAGE); Acetobacterium woodii [Weghoff 2015]

Molecular weight:
- 138000 Da (gel filtration); Acetobacterium woodii [Weghoff 2015]
- 151000 Da (native gel electrophoresis); Acetobacterium woodii [Weghoff 2015]
- 29000 Da (1 * 51000 (D-lactate dehydrogenase glycolate oxidase subunit GlcD) + 1 * 46000 (electron transfer flavoprotein alpha subunit) + 1 * 29000 (electron transfer flavoprotein beta), SDS-PAGE); Acetobacterium woodii [Weghoff 2015]
- 46000 Da (1 * 51000 (D-lactate dehydrogenase glycolate oxidase subunit GlcD) + 1 * 46000 (electron transfer flavoprotein alpha subunit) + 1 * 29000 (electron transfer flavoprotein beta), SDS-PAGE); Acetobacterium woodii [Weghoff 2015]
- 51000 Da (1 * 51000 (D-lactate dehydrogenase glycolate oxidase subunit GlcD) + 1 * 46000 (electron transfer flavoprotein alpha subunit) + 1 * 29000 (electron transfer flavoprotein beta), SDS-PAGE); Acetobacterium woodii [Weghoff 2015]

pH optimum:
- 7; Acetobacterium woodii [Weghoff 2015]

pH range:
- 5.5-9 (activity is rather insensitive to a pH ranging from 5.5 to 9.0); Acetobacterium woodii [Weghoff 2015]

Temperature optimum:
- 20-30 °C; Acetobacterium woodii [Weghoff 2015]

Temperature range:
- 10-50 °C (10°C: 65% of maximal activity, activity is optimal between 20 and 30°C. Activity above 30°C decreases by 20% and dropps down to only residual activity at 50°C); Acetobacterium woodii [Weghoff 2015]

Names used:
- LDH/Etf complex; Acetobacterium woodii [Weghoff 2015]

References:
[Weghoff 2015] Weghoff, M.C.; Bertsch, J.; Müller, V. A novel mode of lactate metabolism in strictly anaerobic bacteria (2015), Environ. Microbiol., 17, 670-677.